OptFlux repository model iYali4: Transport, ER membrane to lipid particle
Organism: Yarrowia lipolytica CLIB122
24 reactions.

1. laurate transport, ER membrane-lipid particle
   laurate_C12H24O2 [endoplasmic reticulum membrane] <=> laurate_C12H24O2 [lipid particle]

2. myristate transport, ER membrane-lipid particle
   myristate_C14H28O2 [endoplasmic reticulum membrane] <=> myristate_C14H28O2 [lipid particle]

3. lignoceric acid transport, ER membrane-lipid particle
   lignoceric acid_C24H48O2 [endoplasmic reticulum membrane] <=> lignoceric acid_C24H48O2 [lipid particle]

4. cerotic acid transport, ER membrane-lipid particle
   cerotic acid_C26H52O2 [endoplasmic reticulum membrane] <=> cerotic acid_C26H52O2 [lipid particle]

5. episterol transport, ER membrane-lipid particle
   episterol_C28H46O [endoplasmic reticulum membrane] <=> episterol_C28H46O [lipid particle]

6. fecosterol transport, ER membrane-lipid particle
   fecosterol_C28H46O [endoplasmic reticulum membrane] <=> fecosterol_C28H46O [lipid particle]

7. lanosterol transport, ER membrane-lipid particle
   lanosterol_C30H50O [endoplasmic reticulum membrane] <=> lanosterol_C30H50O [lipid particle]

8. zymosterol transport, ER membrane-lipid particle
   zymosterol_C27H44O [endoplasmic reticulum membrane] <=> zymosterol_C27H44O [lipid particle]

9. ergosteryl palmitoleate transport, ER membrane-lipid particle
   ergosteryl palmitoleate_C44H72O2 [endoplasmic reticulum membrane] <=> ergosteryl palmitoleate_C44H72O2 [lipid particle]

10. ergosteryl oleate transport, ER membrane-lipid particle
   ergosteryl oleate_C46H76O2 [endoplasmic reticulum membrane] <=> ergosteryl oleate_C46H76O2 [lipid particle]

11. episteryl palmitoleate transport, ER membrane-lipid particle
   episteryl palmitoleate [endoplasmic reticulum membrane] <=> episteryl palmitoleate [lipid particle]

12. episteryl oleate transport, ER membrane-lipid particle
   episteryl oleate [endoplasmic reticulum membrane] <=> episteryl oleate [lipid particle]

13. fecosteryl palmitoleate transport, ER membrane-lipid particle
   fecosteryl palmitoleate_C44H74O2 [endoplasmic reticulum membrane] <=> fecosteryl palmitoleate_C44H74O2 [lipid particle]

14. fecosteryl oleate transport, ER membrane-lipid particle
   fecosteryl oleate_C46H78O2 [endoplasmic reticulum membrane] <=> fecosteryl oleate_C46H78O2 [lipid particle]

15. lanosteryl palmitoleate transport, ER membrane-lipid particle
   lanosteryl palmitoleate [endoplasmic reticulum membrane] <=> lanosteryl palmitoleate [lipid particle]

16. lanosteryl oleate transport, ER membrane-lipid particle
   lanosteryl oleate [endoplasmic reticulum membrane] <=> lanosteryl oleate [lipid particle]

17. zymosteryl palmitoleate transport, ER membrane-lipid particle
   zymosteryl palmitoleate_C43H72O2 [endoplasmic reticulum membrane] <=> zymosteryl palmitoleate_C43H72O2 [lipid particle]

18. zymosteryl oleate transport, ER membrane-lipid particle
   zymosteryl oleate_C45H76O2 [endoplasmic reticulum membrane] <=> zymosteryl oleate_C45H76O2 [lipid particle]

19. TAG transport, ER membrane-lipid particle
   triglyceride [endoplasmic reticulum membrane] <=> triglyceride [lipid particle]

20. phosphatidylcholine transport, ER membrane-lipid particle
   phosphatidylcholine_C10H18NO8PR2 [endoplasmic reticulum membrane] <=> phosphatidylcholine_C10H18NO8PR2 [lipid particle]

21. phosphatidylethanolamine transport, ER membrane-lipid particle
   phosphatidylethanolamine_C7H12NO8PR2 [endoplasmic reticulum membrane] <=> phosphatidylethanolamine_C7H12NO8PR2 [lipid particle]

22. 1-acylglycerophosphocholine transport, ER membrane-lipid particle
   1-acylglycerophosphocholine_C9H20NO7PR [endoplasmic reticulum membrane] <=> 1-acylglycerophosphocholine_C9H20NO7PR [lipid particle]

23. 1-acylglycerophosphoethanolamine transport, ER membrane-lipid particle
   1-acylglycerophosphoethanolamine [endoplasmic reticulum membrane] <=> 1-acylglycerophosphoethanolamine [lipid particle]

24. phosphatidate transport, lipid particle-ER membrane
   phosphatidate [lipid particle] <=> phosphatidate [endoplasmic reticulum membrane]